Host Interactions of HIV factors (SBML model, repository dongheechoi/2025_graph_data_analysis_pnu) (part 1 of 3)

Organism: Homo sapiens
Annotated as: Reactome R-HSA-162909

Like all viruses, HIV-1 must co-opt the host cell macromolecular transport and processing machinery. HIV-1 Vpr and Rev proteins play key roles in this co-optation. Efficient HIV-1 replication likewise requires evasion of APOBEC3G-mediated mutagenesis of reverse transcripts, a process mediated by the viral Vif protein.

Compartments: nuclear envelope GO:0005635; nucleoplasm GO:0005654; endoplasmic reticulum membrane GO:0005789; plasma membrane GO:0005886; cytosol GO:0005829; mitochondrial intermembrane space GO:0005758; early endosome membrane GO:0031901; Golgi membrane GO:0000139; mitochondrial inner membrane GO:0005743; mitochondrial outer membrane GO:0005741

Species
- RANGAP1 [nuclear envelope]: symbol species_167661; UniProt P46060 RANGAP1; Reactome R-HSA-167661; Reactome R-MMU-167661; Reactome R-RNO-167661; Reactome R-CFA-167661; Reactome R-BTA-167661; Reactome R-SSC-167661; Reactome R-DRE-167661. Derived from a Reactome EntityWithAccessionedSequence. This is a protein
- Rev-multimer [nucleoplasm]: symbol species_165542; Reactome R-HIV-165542; UniProt P04618 rev. Derived from a Reactome Polymer. Molecules that consist of an indeterminate number of repeated units. Includes complexes whose stoichiometry is variable or unknown. The repeated unit(s) is(are) identified in the repeatedUnit slot
- VPU (P05919) [endoplasmic reticulum membrane]: symbol species_180550; UniProt P05919 vpu; Reactome R-HIV-180550. Derived from a Reactome EntityWithAccessionedSequence. This is a protein
- HIV-1 mRNA [nucleoplasm]: symbol species_165533; Reactome R-HIV-165533. Derived from a Reactome EntityWithAccessionedSequence. This is a protein
- CD8:Nef:AP-2 Complex:v-ATPase Complex [plasma membrane]: symbol species_182158; Reactome R-HSA-182158; UniProt P53680 AP2S1; UniProt P10966 CD8B; UniProt O94973 AP2A2; UniProt O95782 AP2A1; UniProt Q9UI12 ATP6V1H; UniProt P63010 AP2B1; UniProt P04601 nef. Derived from a Reactome Complex. Here is Reactomes nested structure for this complex: (P53680, P10966, O94973, O95782, Q9UI12, P63010, P04601, Q96CW1). Reactome uses a nested structure for complexes, which cannot be fully represented in SBML Level 3 Version 1 core
- nucleoporin-associated Rev:Importin-beta:B23 complex [nuclear envelope]: symbol species_180720; Reactome R-HSA-180720; UniProt A8CG34 POM121C; UniProt Q8WUM0 NUP133; UniProt P55735 SEC13; UniProt Q14974 KPNB1; UniProt P57740 NUP107; UniProt Q99567 NUP88; UniProt Q9BVL2 NUP58. Derived from a Reactome Complex. Here is Reactomes nested structure for this complex: (16xA8CG34, 32xQ8WUM0, 32xP55735, Q14974, 32xP57740, 32xQ99567, 32xQ9BVL2, 16xQ96EE3, 32xO75694, 8xP49792, 32xQ9BVL2, 32xP37198, 32xQ8N1F7, 32xQ9BTX1, 8xP35658, 16xO15504, 32xQ9UKX7, 8xP52948, P04618, 48xP78406, 8xQ9NRG9, 16xP12270, 32xQ92621, 16xQ96HA1, 32xQ96EE3, 32xP52948, 16xQ5SRE5, 32xQ8NFH3, 8xP52948, 16xQ8TEM1, 8xP49790, 32xQ9BW27, P06748, 32xQ8NFH5, 32xQ8NFH4, 32xQ7Z3B4, 32xQ12769). Reactome uses a nested structure for complexes, which cannot be fully represented in SBML Level 3 Version 1 core
- Ub [cytosol]: symbol species_113595; Reactome R-HSA-113595; UniProt P0CG47 UBB; UniProt P62987 UBA52; UniProt P0CG48 UBC; UniProt P62979 RPS27A; Reactome R-MMU-113595; Reactome R-RNO-113595; Reactome R-CFA-113595. Derived from a Reactome DefinedSet. This is a list of alternative entities, any of which can perform the given function
- VPR [mitochondrial intermembrane space]: symbol species_180888; UniProt P69726 vpr; Reactome R-HIV-180888. Derived from a Reactome EntityWithAccessionedSequence. This is a protein
- BTRC [cytosol]: symbol species_174237; UniProt Q9Y297 BTRC; Reactome R-HSA-174237; Reactome R-MMU-174237; Reactome R-RNO-174237; Reactome R-CFA-174237; Reactome R-BTA-174237; Reactome R-SSC-174237; Reactome R-DRE-174237. Derived from a Reactome EntityWithAccessionedSequence. This is a protein
- Tat:P-TEFb(Cyclin T1:Cdk9) complex [nucleoplasm]: symbol species_167237; Reactome R-HSA-167237; UniProt P04608 tat; UniProt P50750 CDK9; UniProt O60563 CCNT1. Derived from a Reactome Complex. Here is Reactomes nested structure for this complex: (P04608, P50750, O60563). Reactome uses a nested structure for complexes, which cannot be fully represented in SBML Level 3 Version 1 core
- XPO1 [nucleoplasm]: symbol species_165529; UniProt O14980 XPO1; Reactome R-HSA-165529; Reactome R-MMU-9769779; Reactome R-RNO-165529; Reactome R-CFA-165529; Reactome R-BTA-165529; Reactome R-SSC-165529; Reactome R-DRE-165529. Derived from a Reactome EntityWithAccessionedSequence. This is a protein
- CCNT1 [nucleoplasm]: symbol species_51611; UniProt O60563 CCNT1; Reactome R-HSA-51611; Reactome R-MMU-51611; Reactome R-RNO-51611; Reactome R-CFA-51611; Reactome R-BTA-51611; Reactome R-SSC-51611; Reactome R-XTR-51611. Derived from a Reactome EntityWithAccessionedSequence. This is a protein
- myristoylated nef [cytosol]: symbol species_167605; UniProt P04601 nef; Reactome R-HIV-167605. Derived from a Reactome EntityWithAccessionedSequence. This is a protein
- RCC1 [nucleoplasm]: symbol species_180690; UniProt P18754 RCC1; Reactome R-HSA-180690. Derived from a Reactome EntityWithAccessionedSequence. This is a protein
- Rev multimer-bound HIV-1 mRNA:Crm1:Ran:GTP [nucleoplasm]: symbol species_165537; Reactome R-HSA-165537; CHEBI:37565; UniProt P04618 rev; UniProt P62826 RAN; UniProt O14980 XPO1. Derived from a Reactome Complex. Here is Reactomes nested structure for this complex: (37565, 2xP04618, AF033819, P62826, O14980). Reactome uses a nested structure for complexes, which cannot be fully represented in SBML Level 3 Version 1 core
- APOBEC3G:HIV-1PIC [cytosol]: symbol species_180618; Reactome R-HSA-180618; UniProt P04618 rev; UniProt O75475 PSIP1; UniProt P17096 HMGA1; UniProt Q9HC16 APOBEC3G; UniProt P69726 vpr; UniProt P05919 vpu; UniProt P69723 vif. Derived from a Reactome Complex. Here is Reactomes nested structure for this complex: (P04618, O75475, P17096, Q9HC16, P69726, P05919, P69723, 2xP04591, O75531, Q9HC16, 4xP04585). Reactome uses a nested structure for complexes, which cannot be fully represented in SBML Level 3 Version 1 core
- NPM1 [cytosol]: symbol species_3008211; UniProt P06748 NPM1; Reactome R-HSA-3008211; Reactome R-MMU-3008211; Reactome R-RNO-3008211; Reactome R-CFA-3008211; Reactome R-BTA-3008211; Reactome R-BTA-3008211-2; Reactome R-BTA-3008211-3. Derived from a Reactome EntityWithAccessionedSequence. This is a protein
- Rev multimer-bound HIV-1 mRNA [nucleoplasm]: symbol species_165532; Reactome R-HIV-165532; UniProt P04618 rev. Derived from a Reactome Complex. Here is Reactomes nested structure for this complex: (2xP04618, AF033819). Reactome uses a nested structure for complexes, which cannot be fully represented in SBML Level 3 Version 1 core
- Ran GTPase:GDP [cytosol]: symbol species_165549; Reactome R-HSA-165549; UniProt P62826 RAN; CHEBI:58189. Derived from a Reactome Complex. Here is Reactomes nested structure for this complex: (P62826, 58189). Reactome uses a nested structure for complexes, which cannot be fully represented in SBML Level 3 Version 1 core
- CD4 [endoplasmic reticulum membrane]: symbol species_180575; UniProt P01730 CD4; Reactome R-HSA-180575. Derived from a Reactome EntityWithAccessionedSequence. This is a protein
- CD247-1 [plasma membrane]: symbol species_198166; UniProt P20963 CD247; Reactome R-HSA-198166; Reactome R-MMU-198166; Reactome R-RNO-198166; Reactome R-CFA-198166; Reactome R-BTA-198166; Reactome R-SSC-198166; Reactome R-GGA-198166. Derived from a Reactome EntityWithAccessionedSequence. This is a protein
- REV (P04618) protein [nucleoplasm]: symbol species_175380; UniProt P04618 rev; Reactome R-HIV-175380. Derived from a Reactome EntityWithAccessionedSequence. This is a protein
- CDK9 [nucleoplasm]: symbol species_51801; UniProt P50750 CDK9; Reactome R-HSA-51801; Reactome R-MMU-51801; Reactome R-RNO-51801; Reactome R-CFA-51801; Reactome R-BTA-51801; Reactome R-SSC-51801; Reactome R-DRE-51801. Derived from a Reactome EntityWithAccessionedSequence. This is a protein
- multi-ubiquitinated APOBEC3G:Vif:Cul5:SCF complex [cytosol]: symbol species_180577; Reactome R-HSA-180577; UniProt P0CG47 UBB; UniProt Q15370 ELOB; UniProt P62987 UBA52; UniProt P0CG48 UBC; UniProt Q9HC16 APOBEC3G; UniProt P62979 RPS27A; UniProt P69723 vif. Derived from a Reactome Complex. Here is Reactomes nested structure for this complex: (9xP0CG47, Q15370, 3xP62987, 27xP0CG48, Q9HC16, 3xP62979, P69723, Q15369, Q93034, Q9HC16, P62877). Reactome uses a nested structure for complexes, which cannot be fully represented in SBML Level 3 Version 1 core
- CD4 [plasma membrane]: symbol species_167542; UniProt P01730 CD4; Reactome R-HSA-167542; Reactome R-MMU-167542; Reactome R-RNO-167542; Reactome R-CFA-167542; Reactome R-BTA-167542; Reactome R-SSC-167542; Reactome R-DRE-167542. Derived from a Reactome EntityWithAccessionedSequence. This is a protein
- Rev multimer-bound HIV-1 mRNA:CRM1 complex [nucleoplasm]: symbol species_180873; Reactome R-HSA-180873; UniProt P04618 rev; UniProt O14980 XPO1. Derived from a Reactome Complex. Here is Reactomes nested structure for this complex: (2xP04618, AF033819, O14980). Reactome uses a nested structure for complexes, which cannot be fully represented in SBML Level 3 Version 1 core
- Ran-GDP [nucleoplasm]: symbol species_180701; Reactome R-HSA-180701; CHEBI:17552; UniProt P62826 RAN. Derived from a Reactome Complex. Here is Reactomes nested structure for this complex: (17552, P62826). Reactome uses a nested structure for complexes, which cannot be fully represented in SBML Level 3 Version 1 core
- PACS1 [cytosol]: symbol species_167634; UniProt Q6VY07 PACS1; Reactome R-HSA-167634. Derived from a Reactome EntityWithAccessionedSequence. This is a protein
- CD8:Nef Complex [plasma membrane]: symbol species_182194; Reactome R-HSA-182194; UniProt P10966 CD8B; UniProt P04601 nef. Derived from a Reactome Complex. Here is Reactomes nested structure for this complex: (P10966, P04601). Reactome uses a nested structure for complexes, which cannot be fully represented in SBML Level 3 Version 1 core
- CD4:Vpu:beta-TrCP_1:Skp1 complex [endoplasmic reticulum membrane]: symbol species_180592; Reactome R-HSA-180592; UniProt P01730 CD4; UniProt P63208 SKP1; UniProt Q9Y297 BTRC; UniProt P05919 vpu. Derived from a Reactome Complex. Here is Reactomes nested structure for this complex: (P01730, P63208, Q9Y297, P05919). Reactome uses a nested structure for complexes, which cannot be fully represented in SBML Level 3 Version 1 core
- DOCK2:ELMO1:RAC1:Nef Complex [cytosol]: symbol species_200937; Reactome R-HSA-200937; UniProt Q92608 DOCK2; UniProt Q92556 ELMO1; UniProt P63000 RAC1; UniProt P04601 nef. Derived from a Reactome Complex. Here is Reactomes nested structure for this complex: (Q92608, Q92556, P63000, P04601). Reactome uses a nested structure for complexes, which cannot be fully represented in SBML Level 3 Version 1 core
- AP-2 Complex [cytosol]: symbol species_167712; Reactome R-HSA-167712; UniProt P53680 AP2S1; UniProt O94973 AP2A2; UniProt O95782 AP2A1; UniProt P63010 AP2B1; UniProt Q96CW1 AP2M1; Reactome R-MMU-167712; Reactome R-RNO-167712. Derived from a Reactome Complex. Here is Reactomes nested structure for this complex: (P53680, O94973, O95782, P63010, Q96CW1). Reactome uses a nested structure for complexes, which cannot be fully represented in SBML Level 3 Version 1 core
- Rev-bound HIV-1 mRNA [nucleoplasm]: symbol species_165535; Reactome R-HIV-165535; UniProt P04618 rev. Derived from a Reactome Complex. Here is Reactomes nested structure for this complex: (P04618, AF033819). Reactome uses a nested structure for complexes, which cannot be fully represented in SBML Level 3 Version 1 core
- DOCK2 [cytosol]: symbol species_200938; UniProt Q92608 DOCK2; Reactome R-HSA-200938; Reactome R-MMU-200938; Reactome R-RNO-200938; Reactome R-CFA-200938; Reactome R-BTA-200938; Reactome R-SSC-200938; Reactome R-XTR-200938. Derived from a Reactome EntityWithAccessionedSequence. This is a protein
- Lck:Nef [cytosol]: symbol species_200922; Reactome R-HSA-200922; UniProt P06239 LCK; UniProt P04601 nef. Derived from a Reactome Complex. Here is Reactomes nested structure for this complex: (P06239, P04601). Reactome uses a nested structure for complexes, which cannot be fully represented in SBML Level 3 Version 1 core
- IN bound to sticky 3' ends of viral DNA in PIC [cytosol]: symbol species_177526; Reactome R-HSA-177526; UniProt P04618 rev; UniProt O75475 PSIP1; UniProt P17096 HMGA1; UniProt P69726 vpr; UniProt P05919 vpu; UniProt P69723 vif; UniProt P04591 gag. Derived from a Reactome Complex. Here is Reactomes nested structure for this complex: (P04618, O75475, P17096, P69726, P05919, P69723, 2xP04591, O75531, 4xP04585). Reactome uses a nested structure for complexes, which cannot be fully represented in SBML Level 3 Version 1 core
- VPR [cytosol]: symbol species_173193; UniProt P69726 vpr; Reactome R-HIV-173193. Derived from a Reactome EntityWithAccessionedSequence. This is a protein
- VIF (P69723) protein [cytosol]: symbol species_173256; UniProt P69723 vif; Reactome R-HIV-173256. Derived from a Reactome EntityWithAccessionedSequence. This is a protein
- HIV-1 unspliced RNA [cytosol]: symbol species_187209; Reactome R-HIV-187209. Derived from a Reactome EntityWithAccessionedSequence. This is a protein
- Nuclear Pore Complex (NPC) [nuclear envelope]: symbol species_157689; Reactome R-HSA-157689; UniProt A8CG34 POM121C; UniProt Q8WUM0 NUP133; UniProt P55735 SEC13; UniProt P57740 NUP107; UniProt Q99567 NUP88; UniProt Q9BVL2 NUP58; UniProt Q96EE3 SEH1L. Derived from a Reactome Complex. Here is Reactomes nested structure for this complex: (16xA8CG34, 32xQ8WUM0, 32xP55735, 32xP57740, 32xQ99567, 32xQ9BVL2, 16xQ96EE3, 32xO75694, 8xP49792, 32xQ9BVL2, 32xP37198, 32xQ8N1F7, 32xQ9BTX1, 8xP35658, 16xO15504, 32xQ9UKX7, 8xP52948, 48xP78406, 8xQ9NRG9, 16xP12270, 32xQ92621, 16xQ96HA1, 32xQ96EE3, 32xP52948, 16xQ5SRE5, 32xQ8NFH3, 8xP52948, 16xQ8TEM1, 8xP49790, 32xQ9BW27, 32xQ8NFH5, 32xQ8NFH4, 32xQ7Z3B4, 32xQ12769). Reactome uses a nested structure for complexes, which cannot be fully represented in SBML Level 3 Version 1 core
- GDP [nucleoplasm]: symbol species_111349; CHEBI:17552; Reactome R-ALL-111349. Derived from a Reactome SimpleEntity. This is a small compound
- Internalized CD8:Nef:Clathrin-Coated Pit Adapter Protein:v-ATPase [early endosome membrane]: symbol species_182230; Reactome R-HSA-182230; UniProt P53680 AP2S1; UniProt P10966 CD8B; UniProt O94973 AP2A2; UniProt O95782 AP2A1; UniProt Q9UI12 ATP6V1H; UniProt P63010 AP2B1; UniProt P04601 nef. Derived from a Reactome Complex. Here is Reactomes nested structure for this complex: (P53680, P10966, O94973, O95782, Q9UI12, P63010, P04601, Q96CW1). Reactome uses a nested structure for complexes, which cannot be fully represented in SBML Level 3 Version 1 core
- ATP6V1H [cytosol]: symbol species_167578; UniProt Q9UI12 ATP6V1H; Reactome R-HSA-167578; Reactome R-MMU-167578; Reactome R-RNO-167578; Reactome R-CFA-167578; Reactome R-BTA-167578; Reactome R-SSC-167578; Reactome R-DRE-167578. Derived from a Reactome EntityWithAccessionedSequence. This is a protein
- Fyn:Nef Complex [cytosol]: symbol species_200911; Reactome R-HSA-200911; UniProt P04601 nef; UniProt P06241 FYN. Derived from a Reactome Complex. Here is Reactomes nested structure for this complex: (P04601, P06241). Reactome uses a nested structure for complexes, which cannot be fully represented in SBML Level 3 Version 1 core
- RANBP1 [nuclear envelope]: symbol species_167651; UniProt P43487 RANBP1; Reactome R-HSA-167651. Derived from a Reactome EntityWithAccessionedSequence. This is a protein
- APOBEC3G:RTC with minus sssDNA:tRNA primer:RNA template [cytosol]: symbol species_180616; Reactome R-HSA-180616; UniProt P04618 rev; UniProt P62937 PPIA; UniProt Q9HC16 APOBEC3G; UniProt P69726 vpr; UniProt P05919 vpu; UniProt P69723 vif; UniProt P04591 gag. Derived from a Reactome Complex. Here is Reactomes nested structure for this complex: (P04618, P62937, AF033819, Q9HC16, P69726, P05919, P69723, 2xP04591, Q9HC16, 6xP04585). Reactome uses a nested structure for complexes, which cannot be fully represented in SBML Level 3 Version 1 core
- Tat (P04608) [nucleoplasm]: symbol species_175856; UniProt P04608 tat; Reactome R-HIV-175856. Derived from a Reactome EntityWithAccessionedSequence. This is a protein
- Lipid Raft [cytosol]: symbol species_167540; Reactome R-ALL-167540. Derived from a Reactome OtherEntity. Entities that we are unable or unwilling to describe in chemical detail and cannot be put in any other class. Can be used to represent complex structures in the cell that take part in a reaction but which we cannot or do not want to define molecularly, e.g. cell membrane, Holliday structure
- Pi [cytosol]: symbol species_29372; CHEBI:43474; Reactome R-ALL-29372. Derived from a Reactome SimpleEntity. This is a small compound
- Internalized CD4:Nef:Clathrin-Coated Pit Adapter Protein:v-ATPase [early endosome membrane]: symbol species_167554; Reactome R-HSA-167554; UniProt P53680 AP2S1; UniProt P01730 CD4; UniProt O94973 AP2A2; UniProt O95782 AP2A1; UniProt Q9UI12 ATP6V1H; UniProt P63010 AP2B1; UniProt P04601 nef. Derived from a Reactome Complex. Here is Reactomes nested structure for this complex: (P53680, P01730, O94973, O95782, Q9UI12, P63010, P04601, Q96CW1). Reactome uses a nested structure for complexes, which cannot be fully represented in SBML Level 3 Version 1 core
- PIC anchored to the NPC [nuclear envelope]: symbol species_180610; Reactome R-HSA-180610; UniProt A8CG34 POM121C; UniProt Q8WUM0 NUP133; UniProt P55735 SEC13; UniProt P57740 NUP107; UniProt Q99567 NUP88; UniProt Q9BVL2 NUP58; UniProt Q96EE3 SEH1L. Derived from a Reactome Complex. Here is Reactomes nested structure for this complex: (16xA8CG34, 32xQ8WUM0, 32xP55735, 32xP57740, 32xQ99567, 32xQ9BVL2, 16xQ96EE3, 32xO75694, 8xP49792, 32xQ9BVL2, O75475, 32xP37198, 32xQ8N1F7, 32xQ9BTX1, 8xP35658, 16xO15504, 2xP04591, O75531, 32xQ9UKX7, 8xP52948, P04618, 48xP78406, 8xQ9NRG9, 16xP12270, 32xQ92621, 16xQ96HA1, P69726, 32xQ96EE3, P05919, 32xP52948, 16xQ5SRE5, 32xQ8NFH3, 8xP52948, 16xQ8TEM1, 8xP49790, P17096, 32xQ9BW27, P69723, 32xQ8NFH5, 32xQ8NFH4, 32xQ7Z3B4, 32xQ12769, 4xP04585). Reactome uses a nested structure for complexes, which cannot be full
- Rev:importin-beta:B23:Ran-GTP complex [nucleoplasm]: symbol species_180712; Reactome R-HSA-180712; CHEBI:37565; UniProt P04618 rev; UniProt P62826 RAN; UniProt P06748 NPM1; UniProt Q14974 KPNB1. Derived from a Reactome Complex. Here is Reactomes nested structure for this complex: (37565, P04618, P62826, P06748, Q14974). Reactome uses a nested structure for complexes, which cannot be fully represented in SBML Level 3 Version 1 core
- Rev:Importin-beta:B23 [nucleoplasm]: symbol species_180711; Reactome R-HSA-180711; UniProt P04618 rev; UniProt P06748 NPM1; UniProt Q14974 KPNB1. Derived from a Reactome Complex. Here is Reactomes nested structure for this complex: (P04618, P06748, Q14974). Reactome uses a nested structure for complexes, which cannot be fully represented in SBML Level 3 Version 1 core
- NPM1 [nucleoplasm]: symbol species_606320; UniProt P06748 NPM1; Reactome R-HSA-606320; Reactome R-MMU-606320; Reactome R-RNO-606320; Reactome R-CFA-606320; Reactome R-BTA-606320; Reactome R-BTA-606320-2; Reactome R-BTA-606320-3. Derived from a Reactome EntityWithAccessionedSequence. This is a protein
- H2O [cytosol]: symbol species_29356; CHEBI:15377; Reactome R-ALL-29356. Derived from a Reactome SimpleEntity. This is a small compound
- FYN [cytosol]: symbol species_200917; UniProt P06241 FYN; Reactome R-HSA-200917; Reactome R-MMU-420333; Reactome R-RNO-374400; Reactome R-CFA-200917; Reactome R-BTA-200917; Reactome R-SSC-200917; Reactome R-DRE-200917. Derived from a Reactome EntityWithAccessionedSequence. This is a protein
- Rev-multimer [cytosol]: symbol species_165543; Reactome R-HIV-165543; UniProt P04618 rev. Derived from a Reactome Polymer. Molecules that consist of an indeterminate number of repeated units. Includes complexes whose stoichiometry is variable or unknown. The repeated unit(s) is(are) identified in the repeatedUnit slot
- Nef:class I MHC complex:AP-1:PACS-1 Complex [early endosome membrane]: symbol species_182254; Reactome R-HSA-182254; UniProt Q9BXS5 AP1M1; UniProt P61966 AP1S1; UniProt O43747 AP1G1; UniProt P04439 HLA-A; UniProt Q9Y6Q5 AP1M2; UniProt Q6VY07 PACS1; UniProt Q96PC3 AP1S3. Derived from a Reactome Complex. Here is Reactomes nested structure for this complex: (Q9BXS5, P61966, O43747, P04439, Q9Y6Q5, Q6VY07, Q96PC3, P56377, P61769, P04601, Q10567). Reactome uses a nested structure for complexes, which cannot be fully represented in SBML Level 3 Version 1 core
- Importin-beta:Ran GTP complex [nucleoplasm]: symbol species_180719; Reactome R-HSA-180719; CHEBI:37565; UniProt P62826 RAN; UniProt Q14974 KPNB1; Reactome R-MMU-180719; Reactome R-RNO-180719; Reactome R-CFA-180719; Reactome R-BTA-180719. Derived from a Reactome Complex. Here is Reactomes nested structure for this complex: (37565, P62826, Q14974). Reactome uses a nested structure for complexes, which cannot be fully represented in SBML Level 3 Version 1 core
- CD4:Vpu complex [endoplasmic reticulum membrane]: symbol species_180601; Reactome R-HSA-180601; UniProt P01730 CD4; UniProt P05919 vpu. Derived from a Reactome Complex. Here is Reactomes nested structure for this complex: (P01730, P05919). Reactome uses a nested structure for complexes, which cannot be fully represented in SBML Level 3 Version 1 core
- Importin beta-1:Rev multimer complex [cytosol]: symbol species_180707; Reactome R-HSA-180707; UniProt P04618 rev; UniProt Q14974 KPNB1. Derived from a Reactome Complex. Here is Reactomes nested structure for this complex: (P04618, Q14974). Reactome uses a nested structure for complexes, which cannot be fully represented in SBML Level 3 Version 1 core
- P-TEFb(Cyclin T1:Cdk9) complex [nucleoplasm]: symbol species_167183; Reactome R-HSA-167183; UniProt P50750 CDK9; UniProt O60563 CCNT1; Reactome R-MMU-167183; Reactome R-RNO-167183; Reactome R-CFA-167183; Reactome R-BTA-167183; Reactome R-SSC-167183. Derived from a Reactome Complex. Here is Reactomes nested structure for this complex: (P50750, O60563). Reactome uses a nested structure for complexes, which cannot be fully represented in SBML Level 3 Version 1 core
- NH3 [cytosol]: symbol species_29382; CHEBI:16134; Reactome R-ALL-29382. Derived from a Reactome SimpleEntity. This is a small compound